Pathway: N(7)-methylguanine-tRNA biosynthesis
Organism: Lactobacillus johnsonii (strain CNCM I-12250 / La1 / NCC 533)

Class: tRNA modification

Member: tRNA (guanine-N(7)-)-methyltransferase, gene trmB (LJ_1667), UniProt Q74I98, EC 2.1.1.33
  guanosine(46) in tRNA + S-adenosyl-L-methionine = N(7)-methylguanosine(46) in tRNA + S-adenosyl-L-homocysteine [RHEA:42708]
  Evidence for the pathway: by sequence model
